A KEGG ortholog group

Diseases:
- Retinitis pigmentosa (H00527)
- Vitelliform macular dystrophy (H00814)

Functional classification:
- KEGG Orthology (KO) > Brite Hierarchies > Protein families: signaling and cellular processes > Glycosaminoglycan binding proteins
- Glycosaminoglycan binding proteins > Hyaluronan > Extracellular matrix or blood plasma proteins

The ortholog described above: interphotoreceptor matrix proteoglycan 2
KEGG ortholog K19017
Symbol: IMPG2, SPACRCAN

Genes in model organisms:
- Homo sapiens (human): IMPG2
- Mus musculus (house mouse): Impg2
- Rattus norvegicus (rat): Impg2
- Danio rerio (zebrafish): impg2a, impg2b

References:
- Acharya S et al. SPACRCAN, a novel human interphotoreceptor matrix hyaluronan-binding proteoglycan synthesized by photoreceptors and pinealocytes. J Biol Chem 275:6945-55 (2000) doi:10.1074/jbc.275.10.6945
